Text mining of the figure suggests these Homo sapiens genes: MAEA

Caption: Schematic overview of the proposed ascomycin biosynthesis pathways in S. hygroscopicus var. ascomyceticus. Dotted lines indicate more than one reaction step and the shaded boxes represent precursors of ascomycin biosynthesis. The overexpression targets in this study for improved production of ascomycin are indicated with green arrows, and the genes included in the ascomycin biosynthesis gene cluster are shown in red broken line boxes
Paper: Metabolic network model guided engineering ethylmalonyl-CoA pathway to improve ascomycin production in Streptomyces hygroscopicus var. ascomyceticus. Junhua Wang, et al. Microb Cell Fact. 2017;16:169. PMC5627430, F6
Pathway figure: Schematic overview of the proposed ascomycin biosynthesis pathways in S
